Relations of Homo sapiens LYZ in Comparative Toxicogenomics Database, through Pathway Commons
This database curates links between chemicals and genes. Its gene-to-gene pairs are inferred by rule, often only because both genes are linked to the same chemical, so the cited papers may not show a direct effect.

LYZ has its state changed by ABCB1 [PMID 15112361, 23355332]; ABCC2 [PMID 29681089, 31301536]; AGTR1 [PMID 26599707, 31301536]; ALOX15 [PMID 23355332, 23872364]; APP [PMID 31301536, 33971107]; AS3MT [PMID 21447609, 28625800]; ATP7B [PMID 19888908, 23355332]; BICD1 [PMID 31301536, 31846791]; CAT [PMID 30477822, 31301536]; CDH13 [PMID 30476760, 31301536]; COX5A [PMID 28625800, 29751399]; CPOX [PMID 11248690, 23355332]; CXCR1 [PMID 28625800, 29751399]; CYP1A1 [PMID 29627601, 29681089, 31301536]; CYP1A2 [PMID 29681089, 31301536]; CYP2B6 [PMID 29681089, 31301536]; CYP2C19 [PMID 29681089, 31301536]; CYP2D6 [PMID 29681089, 31301536]; EGF [PMID 15613483, 23355332]; GCLC [PMID 28625800, 29751399]; GEMIN4 [PMID 31301536]; GRB14 [PMID 27281273, 31301536]; GSTP1 [PMID 22228263, 24117884, 30477822, 31301536]; GSTT1 [PMID 27084675, 28625800]; HMOX1 [PMID 16959961, 18178725, 23355332].
LYZ has its state changed by IL1B [PMID 23355332]; IL1F10 [PMID 31301536, 31846791]; IL1RN [PMID 31301536, 31846791]; IL6 [PMID 25133672, 26911440, 31301536]; KCNQ1 [PMID 27281273, 31301536]; MIR149 [PMID 31301536, 34331613]; NAT2 [PMID 29681089, 31301536]; NR3C2 [PMID 28625800, 29751399]; PRKAA2 [PMID 29753072, 31301536]; PSEN1 [PMID 31301536, 33971107]; PTPRD [PMID 27281273, 31301536]; SLC22A1 [PMID 23355332, 24947867]; SLC46A1 [PMID 17156779, 23355332]; SLCO1A2 [PMID 23355332, 24947867]; SLCO1B1 [PMID 23355332, 24947867, 29681089, 31301536]; SLCO1B3 [PMID 23355332, 24947867, 29681089, 31301536]; SLCO2A1 [PMID 23355332, 24947867]; SLCO2B1 [PMID 23355332, 24947867]; SLCO5A1 [PMID 23355332, 24947867]; SOD2 [PMID 30477822, 31301536]; TAB2 [PMID 31301536]; TNF [PMID 23355332]; TRPV1 [PMID 26599707, 31301536]; TXN [PMID 28625800, 29751399]; UBE2E2 [PMID 27281273, 31301536].
LYZ has its state changed by VPS26A [PMID 27281273, 31301536]; XPC [PMID 26655675, 31301536].
LYZ is affected by (+)-artemisinin [PMID 23355332]; 1-Ethyl-2-benzimidazolinone [PMID 15234967]; 17beta-estradiol [PMID 20660070]; 2,3,7,8-tetrachlorodibenzodioxine [PMID 21998131]; 5-aza-2'-deoxycytidine [PMID 17000900, 19194470]; 5-azacytidine [PMID 19194470]; Delta(9)-tetrahydrocannabinol [PMID 32103029]; HEME [PMID 23355332]; SB 203580 [PMID 23355332]; T-2 toxin [PMID 34581912]; Tungsten carbide [PMID 18078969]; all-trans-retinoic acid [PMID 15894607]; amiodarone [PMID 19774075]; azathioprine [PMID 22623647]; bisphenol A [PMID 30903817]; butyric acid [PMID 34581912]; cadmium atom [PMID 36602393]; cadmium dichloride [PMID 24419708]; calcitriol [PMID 16847355, 26485663]; carbachol [PMID 15234967]; cisplatin [PMID 27594783]; cobalt atom [PMID 18078969]; colforsin daropate hydrochloride [PMID 15194485, 15234967]; copper(II) sulfate [PMID 19549813]; cyclosporin A [PMID 25562108, 27989131].
LYZ is affected by cytarabine [PMID 19194470]; diuron [PMID 35967413]; gemcitabine [PMID 17039268]; glyburide [PMID 15194485, 15234967]; hydrogen peroxide [PMID 34581912]; lead(II) chloride [PMID 24419708]; nickel atom [PMID 25583101]; paracetamol [PMID 26690555]; parthenolide [PMID 23355332]; progesterone [PMID 20660070]; quercetin [PMID 21632981, 23355332]; thapsigargin [PMID 15234967]; trichostatin A [PMID 17000900]; valproic acid [PMID 29154799].